Organism: Homo sapiens
Source: CancerSEA, state

Members (162):
- ABCG2, AFMID, AFP, ALDH1A1, ALDH1A3, ANPEP, APC, AQP1, ASCL1, ASCL2, AXIN2, AZGP1, BAZ2B, BMI1, BOC, C6orf62, CA2, CAMK2N1, CCL5, CCND2, CD200, CD24, CD33, CD38, CD44, CDCA7, CDK6, CEBPA, CFTR, CHD7, CORO1C, CRIPTO, CXCL2, DBX1, DBX2, DNER, DNMT3A, DPP4, EBF1, EEF1A1, EGFR, EIF4B, EMX1, EMX2, ENG, EPHB2, ETS2, ETV1, EVI2A, EZH2
- FABP7, FBLIM1, FBXO27, FERMT1, FOXA2, FOXA3, FOXG1, GATA1, GATA2, GATA3, GATA4, GFAP, GFI1, GLI1, GPC3, GPM6A, GPSM2, GPX2, H3-3A, HACD3, HAPLN1, HEPN1, HES1, HNRNPH1, HNRNPL, HOPX, ICAM1, IDH1, IKZF1, IRX3, ITGAM, KDR, KIT, KLK10, KRT14, LATS2, LGR5, LRATD1, LRIG1, LY6D, LYZ, MBOAT1, MESP1, MESP2, MET, METTL3, MLLT10, MME, MYB, MYC
- NANOG, NCAM1, NEK5, NELL2, NFE2, NFIA, NFIB, NKX2-5, NODAL, NT5E, OLFM4, OPHN1, ORC6, PABPC1, PAX6, POU5F1, PROM1, PTK7, PTMA, PTPRC, PTPRG, PTPRO, PTPRS, PTPRZ1, QPCTL, RAB42, RBM6, RGMB, RNF43, RUNX1, SET, SLC12A2, SMAD2, SMOC2, SOX1, SOX11, SOX17, SOX2, SOX3, SOX4, SOX9, SPDYE1, SPDYE5, SPHKAP, SRGAP2C, STMN1, STMN2, TAL1, TATDN3, TCF12
- TCF4, TFDP2, TFRC, THY1, TNFAIP8L1, TOX3, TRA2A, TSPAN6, UGT8, VEGFA, ZBTB8A, ZNF793

Category: Stemness